A compound

Properties
Formula: K2SO4
Exact mass: 173.8791
Mol weight: 174.26

This compound is Potassium sulfate.
KEGG compound C13192

Comment
Same as: D01726

Cross-references
CAS: 7778-80-5
PubChem: 585936
ChEBI: 32036
J-GLOBAL: J43.949E
